EC 3.2.1.B34: Sulfolobus acidocaldarius beta-glycosidase (BRENDA)
BRENDA pathways: cellulose degradation; metabolism of disaccharids
KEGG pathways: Galactose metabolism; Starch and sucrose metabolism
MetaCyc pathways: cellulose degradation II (fungi); lactose degradation III

Petzelbauer, I.; Reiter, A.; Splechtna, B.; Kosma, P.; Nidetzky, B. Transgalactosylation by thermostable beta-glycosidases from Pyrococcus furiosus and Sulfolobus solfataricus. Binding interactions of nucleophiles with the galactosylated enzyme intermediate make major contributions to the formation of new beta-glycosides (2000), Eur. J. Biochem., 267, 5055-5066.
Organisms: Saccharolobus solfataricus, Saccharolobus solfataricus DSM 1617
Protein: lacS (P22498) [Saccharolobus solfataricus, Saccharolobus solfataricus DSM 1617]
Substrates and products: 2-nitrophenyl beta-D-galactoside <=> 2-nitrophenol + beta-D-galactose [Saccharolobus solfataricus]; lactose + H2O <=> D-glucose + D-galactose [Saccharolobus solfataricus]; methyl beta-D-galactoside <=> methanol + beta-D-galactose [Saccharolobus solfataricus]; enzyme additionally catalyzes transglycosylation reactions, making new beta(1->3) and beta(1->6) glycosidic bonds by intermolecular as well as intramolecular transfer reactions. The intramolecular galactosyl transfer of CelB yields beta-D-Galp-(1->6)-D-glucose and beta-D-Galp-(1->3)-D-glucose in a molar ratio of about 1 : 2. Galactosyl transfer from CelB to D-glucose occurs with partitioning ratios, kNu /kwater, which are 170 times those for the reactions of the galactosylated enzyme with 2-propanol. Therefore, the binding interactions with nucleophiles contribute chiefly to formation of new beta-glycosides during lactose conversion. Likewise, noncovalent interactions with the glucose leaving group govern the catalytic efficiencies for the hydrolysis of lactose [Saccharolobus solfataricus, Saccharolobus solfataricus DSM 1617]
KM: 1.1 mM for 2-nitrophenyl beta-D-galactoside (release of 2-nitrophenol, pH 7.5, 80°C) [Saccharolobus solfataricus]; 192 mM for methyl beta-D-galactoside (relase, of methanol, pH 7.5, 80°C) [Saccharolobus solfataricus]; 196 mM for lactose (release of D-glucose, pH 7.5, 80°C) [Saccharolobus solfataricus]
kcat: 6.6 s-1 for methyl beta-D-galactoside (relase, of methanol, pH 7.5, 80°C) [Saccharolobus solfataricus]; 1300 s-1 for 2-nitrophenyl beta-D-galactoside (release of 2-nitrophenol, pH 7.5, 80°C) [Saccharolobus solfataricus]; 1500 s-1 for lactose (release of D-glucose, pH 7.5, 80°C) [Saccharolobus solfataricus]
kcat/KM: 0.034 mM-1 s-1 for methyl beta-D-galactoside (relase, of methanol, pH 7.5, 80°C) [Saccharolobus solfataricus]; 7.7 mM-1 s-1 for lactose (release of D-glucose, pH 7.5, 80°C) [Saccharolobus solfataricus]; 1200 mM-1 s-1 for 2-nitrophenyl beta-D-galactoside (release of 2-nitrophenol, pH 7.5, 80°C) [Saccharolobus solfataricus]
Names used: LACS [Saccharolobus solfataricus]

Park, A.R.; Kim, H.J.; Lee, J.K.; Oh, D.K. Hydrolysis and transglycosylation activity of a thermostable recombinant beta-glycosidase from Sulfolobus acidocaldarius (2010), Appl. Biochem. Biotechnol., 160, 2236-2247.
Organisms: Sulfolobus acidocaldarius, Sulfolobus acidocaldarius DSM 639
Protein: bgaS (P14288) [Sulfolobus acidocaldarius, Sulfolobus acidocaldarius DSM 639]
Substrates and products: 2-nitrophenyl beta-D-fucopyranoside + H2O -> 2-nitrophenol + D-fucopyranose [Sulfolobus acidocaldarius]; 2-nitrophenyl beta-D-galactopyranoside + H2O -> 2-nitrophenol + D-galactopyranose [Sulfolobus acidocaldarius]; 2-nitrophenyl beta-D-glucopyranoside + H2O -> 2-nitrophenol + D-glucopyranose [Sulfolobus acidocaldarius, Sulfolobus acidocaldarius DSM 639]; 4-nitrophenyl beta-D-fucopyranoside + H2O -> 4-nitrophenol + D-fucopyranose (hydrolytic activity with 4-nitrophenyl substrates in the order of decreasing efficiency: 4-nitrophenyl beta-D-fucopyranoside, 4-nitrophenyl beta-D-glucopyranoside, 4-nitrophenyl beta-D-galactopyranoside, 4-nitrophenyl beta-D-mannopyranoside, 4-nitrophenyl beta-D-xylopyranoside) [Sulfolobus acidocaldarius]; 4-nitrophenyl beta-D-galactopyranoside + H2O -> 4-nitrophenol + D-galactopyranose (hydrolytic activity with 4-nitrophenyl substrates in the order of decreasing efficiency: 4-nitrophenyl beta-D-fucopyranoside, 4-nitrophenyl beta-D-glucopyranoside, 4-nitrophenyl beta-D-galactopyranoside, 4-nitrophenyl beta-D-mannopyranoside, 4-nitrophenyl beta-D-xylopyranoside) [Sulfolobus acidocaldarius]; 4-nitrophenyl beta-D-glucopyranoside + H2O -> 4-nitrophenol + D-glucopyranose (hydrolytic activity with 4-nitrophenyl substrates in the order of decreasing efficiency: 4-nitrophenyl beta-D-fucopyranoside, 4-nitrophenyl beta-D-glucopyranoside, 4-nitrophenyl beta-D-galactopyranoside, 4-nitrophenyl beta-D-mannopyranoside, 4-nitrophenyl beta-D-xylopyranoside) [Sulfolobus acidocaldarius, Sulfolobus acidocaldarius DSM 639]; 4-nitrophenyl beta-D-mannopyranoside + H2O -> 4-nitrophenol + D-mannopyranose (hydrolytic activity with 4-nitrophenyl substrates in the order of decreasing efficiency: 4-nitrophenyl beta-D-fucopyranoside, 4-nitrophenyl beta-D-glucopyranoside, 4-nitrophenyl beta-D-galactopyranoside, 4-nitrophenyl beta-D-mannopyranoside, 4-nitrophenyl beta-D-xylopyranoside) [Sulfolobus acidocaldarius]; 4-nitrophenyl beta-D-xylopyranoside + H2O -> 4-nitrophenol + D-xylopyranose (hydrolytic activity with 4-nitrophenyl substrates in the order of decreasing efficiency: 4-nitrophenyl beta-D-fucopyranoside, 4-nitrophenyl beta-D-glucopyranoside, 4-nitrophenyl beta-D-galactopyranoside, 4-nitrophenyl beta-D-mannopyranoside, 4-nitrophenyl beta-D-xylopyranoside) [Sulfolobus acidocaldarius]; cellobiose + H2O -> 2 D-glucose [Sulfolobus acidocaldarius, Sulfolobus acidocaldarius DSM 639]; lactose + H2O -> D-galactose + D-glucose [Sulfolobus acidocaldarius, Sulfolobus acidocaldarius DSM 639]; no activity toward aryl-alpha-glycosides or 4-nitrophenyl beta-L-arabinofuranoside. The enzyme exhibits transglycosylation activity with 4-nitrophenyl beta-D-galactopyranoside, 4-nitrophenyl beta-D-glucopyranoside, and 4-nitrophenyl beta-D-fucopyranoside in decreasing order of activity, in the reverse order of its hydrolytic activity. The hydrolytic activity is higher toward cellobiose than toward lactose, but the transglycosylation activity is lower with cellobiose than with lactose [Sulfolobus acidocaldarius, Sulfolobus acidocaldarius DSM 639]
KM: 0.116 mM for 2-nitrophenyl beta-D-fucopyranoside (pH 5.5, 90°C) [Sulfolobus acidocaldarius]; 0.138 mM for 2-nitrophenyl beta-D-glucopyranoside (pH 5.5, 90°C) [Sulfolobus acidocaldarius]; 0.139 mM for 4-nitrophenyl beta-D-fucopyranoside (pH 5.5, 90°C) [Sulfolobus acidocaldarius]; 0.318 mM for 4-nitrophenyl beta-D-glucopyranoside (pH 5.5, 90°C) [Sulfolobus acidocaldarius]; 1.45 mM for 4-nitrophenyl beta-D-galactopyranoside (pH 5.5, 90°C) [Sulfolobus acidocaldarius]; 3.18 mM for 2-nitrophenyl beta-D-galactopyranoside (pH 5.5, 90°C) [Sulfolobus acidocaldarius]
kcat: 9.01 s-1 for 4-nitrophenyl beta-D-galactopyranoside (pH 5.5, 90°C) [Sulfolobus acidocaldarius]; 14.6 s-1 for 4-nitrophenyl beta-D-glucopyranoside (pH 5.5, 90°C) [Sulfolobus acidocaldarius]; 16.7 s-1 for 2-nitrophenyl beta-D-glucopyranoside (pH 5.5, 90°C) [Sulfolobus acidocaldarius]; 18.6 s-1 for 4-nitrophenyl beta-D-fucopyranoside (pH 5.5, 90°C) [Sulfolobus acidocaldarius]; 26.4 s-1 for 2-nitrophenyl beta-D-fucopyranoside (pH 5.5, 90°C) [Sulfolobus acidocaldarius]; 31.5 s-1 for 2-nitrophenyl beta-D-galactopyranoside (pH 5.5, 90°C) [Sulfolobus acidocaldarius]
kcat/KM: 6.2 mM-1 s-1 for 4-nitrophenyl beta-D-galactopyranoside (pH 5.5, 90°C) [Sulfolobus acidocaldarius]; 9.9 mM-1 s-1 for 2-nitrophenyl beta-D-galactopyranoside (pH 5.5, 90°C) [Sulfolobus acidocaldarius]; 46 mM-1 s-1 for 4-nitrophenyl beta-D-glucopyranoside (pH 5.5, 90°C) [Sulfolobus acidocaldarius]; 121 mM-1 s-1 for 2-nitrophenyl beta-D-glucopyranoside (pH 5.5, 90°C) [Sulfolobus acidocaldarius]; 134 mM-1 s-1 for 4-nitrophenyl beta-D-fucopyranoside (pH 5.5, 90°C) [Sulfolobus acidocaldarius]; 228 mM-1 s-1 for 2-nitrophenyl beta-D-fucopyranoside (pH 5.5, 90°C) [Sulfolobus acidocaldarius]
Specific activity: 58 µmol/min/mg (pH 5.5, 90°C) [Sulfolobus acidocaldarius]
Subunits: dimer (2 * 57000, SDS-PAGE) [Sulfolobus acidocaldarius]; dimer (2 * 57143, calculated from sequence) [Sulfolobus acidocaldarius]
Molecular weight: 57000 Da (2 * 57000, SDS-PAGE) [Sulfolobus acidocaldarius]; 57143 Da (2 * 57143, calculated from sequence) [Sulfolobus acidocaldarius]; 114000 Da (gel filtration) [Sulfolobus acidocaldarius]
pH optimum: 5.5 [Sulfolobus acidocaldarius]
pH range: 5-6.5 (pH 5.5: about 80% of maximal activity, pH 6.5: about 60% of maximal activity) [Sulfolobus acidocaldarius]
Temperature optimum: 90 °C [Sulfolobus acidocaldarius]
Temperature range: 80-100 °C (80°C: about 70% of maximal activity, 100°C: about 40% of maximal activity) [Sulfolobus acidocaldarius]
Thermal stability: 70 °C (half-lfe: 494 h) [Sulfolobus acidocaldarius]; 80 °C (half-lfe: 60 h) [Sulfolobus acidocaldarius]; 90 °C (half-lfe: 0.2 h) [Sulfolobus acidocaldarius]
Cloning: expression in Escherichia coli [Sulfolobus acidocaldarius]
Names used: BgaS [Sulfolobus acidocaldarius]; Saci_1849 (locus name) [Sulfolobus acidocaldarius]

D'Auria, S.; Nucci, R.; Rossi, M.; Bertoli, E.; Tanfani, F.; Gryczynski, I.; Malak, H.; Lakowicz, J.R. beta-Glycosidase from the hyperthermophilic archaeon Sulfolobus solfataricus: structure and activity in the presence of alcohols (1999), J. Biochem., 126, 545-552.
Organisms: Sulfolobus acidocaldarius
Substrates and products: 2-nitrophenyl beta-D-galactopyranoside + H2O -> 2-nitrophenol + beta-D-galactopyranose
Activators (+): 1-butanol (maximal activation is induced by 80 mM 1-butanol (130%). The activation at 30"C becomes less with increasing temperature and at 75°C is only 10%. Alcohol modifies the protein microenvironment, leading to a more flexible enzyme structure, which is probably responsible for the enhanced enzymatic activity); 1-propanol (alcohol modifies the protein microenvironment, leading to a more flexible enzyme structure, which is probably responsible for the enhanced enzymatic activity); ethanol (alcohol modifies the protein microenvironment, leading to a more flexible enzyme structure, which is probably responsible for the enhanced enzymatic activity); methanol (alcohol modifies the protein microenvironment, leading to a more flexible enzyme structure, which is probably responsible for the enhanced enzymatic activity)
KM: 0.5 mM for 2-nitrophenyl beta-D-galactopyranoside (pH 7.4, 30°C, presence of 80 mM 1-butanol); 1 mM for 2-nitrophenyl beta-D-galactopyranoside (pH 7.4, 30°C, absence of 1-butanol); 4 mM for 2-nitrophenyl beta-D-galactopyranoside (pH 7.4, 75°C, absence of 1-butanol); 11 mM for 2-nitrophenyl beta-D-galactopyranoside (pH 7.4, 75°C, presence of 80 mM 1-butanol)
kcat: 24 s-1 for 2-nitrophenyl beta-D-galactopyranoside (pH 7.4, 30°C, absence of 1-butanol); 55 s-1 for 2-nitrophenyl beta-D-galactopyranoside (pH 7.4, 30°C, presence of 80 mM 1-butanol); 1320 s-1 for 2-nitrophenyl beta-D-galactopyranoside (pH 7.4, 75°C, absence of 1-butanol); 1450 s-1 for 2-nitrophenyl beta-D-galactopyranoside (pH 7.4, 75°C, presence of 80 mM 1-butanol)
kcat/KM: 24 mM-1 s-1 for 2-nitrophenyl beta-D-galactopyranoside (pH 7.4, 30°C, absence of 1-butanol); 110 mM-1 s-1 for 2-nitrophenyl beta-D-galactopyranoside (pH 7.4, 30°C, presence of 80 mM 1-butanol); 131.9 mM-1 s-1 for 2-nitrophenyl beta-D-galactopyranoside (pH 7.4, 75°C, presence of 80 mM 1-butanol); 330 mM-1 s-1 for 2-nitrophenyl beta-D-galactopyranoside (pH 7.4, 75°C, absence of 1-butanol)
Subunits: tetramer
Molecular weight: 240000 Da
pH optimum: 7.4 (assay at)
Temperature optimum: 95 °C
Stability: stable in the presence of detergents
Cloning: expressed in Escherichia coli
Names used: Sbetagly

Noh, K.H.; Oh, D.K. Production of the rare ginsenosides compound K, compound Y, and compound Mc by a thermostable beta-glycosidase from Sulfolobus acidocaldarius (2009), Biol. Pharm. Bull., 32, 1830-1835.
Organisms: Sulfolobus acidocaldarius, Sulfolobus acidocaldarius DSM 639
Protein: bgaS (P14288) [Sulfolobus acidocaldarius, Sulfolobus acidocaldarius DSM 639]
Substrates and products: 4-nitrophenyl alpha-L-arabinoside + H2O -> 4-nitrophenol + L-arabinopyranose (17% of the activity compared to 4-nitrophenyl beta-D-glucopyranoside) [Sulfolobus acidocaldarius, Sulfolobus acidocaldarius DSM 639]; 4-nitrophenyl beta-D-galactopyranoside + H2O -> 4-nitrophenol + D-galactopyranose (28% of the activity compared to 4-nitrophenyl beta-D-glucopyranoside) [Sulfolobus acidocaldarius, Sulfolobus acidocaldarius DSM 639]; 4-nitrophenyl beta-D-glucopyranoside + H2O -> 4-nitrophenol + D-glucopyranose [Sulfolobus acidocaldarius, Sulfolobus acidocaldarius DSM 639]; 4-nitrophenyl beta-L-arabinopyranoside + H2O -> 4-nitrophenol + L-arabinopyranose (8% of the activity compared to 4-nitrophenyl beta-D-glucopyranoside) [Sulfolobus acidocaldarius, Sulfolobus acidocaldarius DSM 639]; ginsenoside Rb1 + H2O -> ginsenoside Rd + ? [Sulfolobus acidocaldarius, Sulfolobus acidocaldarius DSM 639]; ginsenoside Rb2 + H2O -> ginsenoside Y + D-glucopyranose (hydrolysis of the 3-O-beta-D-glucopyranosyl-(1->2)-beta-D-glucopyranosyl linkage in panaxadiol, activity is higher than hydrolysis of the 20-O-alpha-L-arabinopyranosyl-(1->6)-beta-D-glucopyranose linkage in ginsenoside Y) [Sulfolobus acidocaldarius]; ginsenoside Rc + H2O -> ginsenoside Mc + D-glucopyranose (hydrolysis of the 3-O-beta-D-glucopyranosyl-(1->2)-beta-D-glucopyranosyl linkage in panaxadiol, activity is higher than hydrolysis of the 20-O-alpha-L-arabinopyranosyl-(1->6)-beta-D-glucopyranose linkage in ginsenoside Y) [Sulfolobus acidocaldarius]; ginsenoside Rd + H2O -> ginsenoside K + D-glucopyranose (hydrolysis of the 3-O-beta-D-glucopyranosyl-(1->2)-beta-D-glucopyranosyl linkage in panaxadiol, activity is higher than hydrolysis of the 20-O-alpha-L-arabinopyranosyl-(1->6)-beta-D-glucopyranose linkage in ginsenoside Y; product: the enzyme does not convert compound Mc to compound K due to no activity for the alpha-L-arabinofuranose linkage in 20-O-alpha-L-arabinofuranosyl-(1->6)-beta-D-glucopyranose) [Sulfolobus acidocaldarius]; ginsenoside Y + H2O -> ginsenoside K + L-arabinopyranose (hydrolysis of alpha-L-arabinopyranose linkage in 20-O-alpha-L-arabinopyranosyl-(1->6)-beta-D-glucopyranose, activity is lower than hydrolysis of the 3-O-beta-D-glucopyranosyl-(1->2)-beta-D-glucopyranosyl linkage in panaxadiol) [Sulfolobus acidocaldarius]
Application: synthesis (enzyme is a potential producer of the rare ginsenosides compound K, compound Y, and compound Mc from the major ginsenosides Rb1, Rb2, Rc, and Rd) [Sulfolobus acidocaldarius]

Shin, K.C.; Choi, H.Y.; Seo, M.J.; Oh, D.K. Compound K production from red ginseng extract by beta-glycosidase from Sulfolobus solfataricus supplemented with alpha-L-arabinofuranosidase from Caldicellulosiruptor saccharolyticus (2015), PLoS One, 10, e0145876.
Organisms: Saccharolobus solfataricus, Saccharolobus solfataricus DSM 1617
Protein: lacS (P22498) [Saccharolobus solfataricus, Saccharolobus solfataricus DSM 1617]
Substrates and products: ginsenoside Rd + H2O -> ginsenoside K + D-glucopyranose [Saccharolobus solfataricus, Saccharolobus solfataricus DSM 1617]; enzyme shows low activity on the alpha-L-arabinofuranoside linkages in ginsenosides [Saccharolobus solfataricus, Saccharolobus solfataricus DSM 1617]
pH optimum: 6 (assay at) [Saccharolobus solfataricus]
Temperature optimum: 80 °C (assay at) [Saccharolobus solfataricus]
Cloning: expression in Escherichia coli [Saccharolobus solfataricus]
Application: synthesis (use of alpha-L-arabinofuranosidase from Caldicellulosiruptor saccharolyticus, EC 3.2.1.55, along with beta-glycosidase from Sulfolobus solfataricus to produce ginsenoside compound K from the protopanaxadiol-type ginsenosides in red-ginseng extract. The optimal reaction conditions are as follows: pH 6.0, 80°C, 2 U/ml Sulfolobus solfataricus enzyme, 3 U/ml Caldicellulosiruptor saccharolyticus enzyme, and 7.5 g/l protopanaxadiol-type ginsenosides. The enzymes produce 4.2 g/l ginsenoside compound K from 7.5 g/l ginsenosides in 12 h without other ginsenosides, with a molar yield of 100% and a productivity of 348 mg/l/h) [Saccharolobus solfataricus]
Names used: LACS [Saccharolobus solfataricus]

Anbarasan, S.; Timoharju, T.; Barthomeuf, J.; Pastinen, O.; Rouvinen, J.; Leisola, M.; Turunen, O. Effect of active site mutation on pH activity and transglycosylation ofSulfolobus acidocaldarius beta-glycosidase (2015), J. Mol. Catal. B, 118, 62-69.
Organisms: Sulfolobus acidocaldarius, Sulfolobus acidocaldarius DSM 639
Protein: bgaS (P14288) [Sulfolobus acidocaldarius, Sulfolobus acidocaldarius DSM 639]
Substrates and products: cellobiose + H2O -> 2 D-glucose [Sulfolobus acidocaldarius, Sulfolobus acidocaldarius DSM 639]; lactose + H2O -> D-galactose + D-glucose [Sulfolobus acidocaldarius, Sulfolobus acidocaldarius DSM 639]; enzyme shows transglycosylation activity, producing close to 40% and 60% amounts of trisaccharide compared to the glucose in one h reaction with 100 and 200 g/l cellobiose, respectively [Sulfolobus acidocaldarius, Sulfolobus acidocaldarius DSM 639]
Inhibitors (-): D-galactose (endproduct inhibition, inhibition of enzymeactivity was stronger with glucose than galactose) [Sulfolobus acidocaldarius]; D-glucose (endproduct inhibition, inhibition of enzyme activity is stronger with glucose than galactose) [Sulfolobus acidocaldarius]
KM: for lactose (wild-type, Km value 101 mg/ml, mutant V212T, 75 mg/ml, respectively, pH 5.0, 50°C) [Sulfolobus acidocaldarius]; for cellobiose (wild-type, Km value 17 mg/ml, mutant V212T, 102 mg/ml, respectively, pH 5.0, 50°C) [Sulfolobus acidocaldarius]
Specific activity: 40 µmol/min/mg (mutant V212D, at 100 g/l cellobiose, pH 5.0, 50°C) [Sulfolobus acidocaldarius]; 62 µmol/min/mg (mutant N211D, at 100 g/l cellobiose, pH 5.0, 50°C) [Sulfolobus acidocaldarius]; 173 µmol/min/mg (mutant V212D, at 100 g/l lactose, pH 5.0, 50°C) [Sulfolobus acidocaldarius]; 189 µmol/min/mg (wild-type, at 100 g/l cellobiose, pH 5.0, 50°C) [Sulfolobus acidocaldarius]; 262 µmol/min/mg (mutant N211D, at 100 g/l lactose, pH 5.0, 50°C) [Sulfolobus acidocaldarius]; 278 µmol/min/mg (wild-type, at 100 g/l lactose, pH 5.0, 50°C) [Sulfolobus acidocaldarius]; 321 µmol/min/mg (mutant V212T, at 100 g/l cellobiose, pH 5.0, 50°C) [Sulfolobus acidocaldarius]; 383 µmol/min/mg (mutant V212T, at 100 g/l lactose, pH 5.0, 50°C) [Sulfolobus acidocaldarius]
Variants: N211D (mutation changes the polarity close to the putative acid/base catalyst E209, leads to decrease in activity) [Sulfolobus acidocaldarius]; V212D (mutation changes the polarity close to the putative acid/base catalyst E209, shifts the pH-activity profile towards acidic pH with both lactose and cellobiose as substrates and leads to decrease in activity) [Sulfolobus acidocaldarius]; V212T (mutation changes the polarity close to the putative acid/base catalyst E209, shifts the pH-activity profile towards acidic pH with both lactose and cellobiose as substrates. Although V212T increases 6fold the Kmvalue with cellobiose, the mutant shows higher specific activity in high substrate concentrations due to greatly reduced produc-tion of trisaccharide by V212T from cellobiose by transglycosylation) [Sulfolobus acidocaldarius]
Temperature optimum: 80 °C (mutant V212D, substrate cellobiose) [Sulfolobus acidocaldarius]; 80 °C (mutant V212D, substrate lactose) [Sulfolobus acidocaldarius]; 84 °C (mutant N211D, substrate cellobiose) [Sulfolobus acidocaldarius]; 90 °C (mutant V212D, substrate cellobiose) [Sulfolobus acidocaldarius]; 92 °C (wild-type, mutant N211D and V212T, substrate lactose) [Sulfolobus acidocaldarius]; 92 °C (wild-type, substrate cellobiose) [Sulfolobus acidocaldarius]
Thermal stability: 92 °C (mutant V212T, 30 min, 50% residual activity) [Sulfolobus acidocaldarius]
Names used: BgaS [Sulfolobus acidocaldarius]

Berkner, S.; Grogan, D.; Albers, S.V.; Lipps, G. Small multicopy, non-integrative shuttle vectors based on the plasmid pRN1 for Sulfolobus acidocaldarius and Sulfolobus solfataricus, model organisms of the (cren-)archaea (2007), Nucleic Acids Res., 35, e88.
Organisms: Saccharolobus solfataricus, Saccharolobus solfataricus DSM 1617
Protein: lacS (P22498) [Saccharolobus solfataricus, Saccharolobus solfataricus DSM 1617]
Application: biotechnology (construction of a series of Sulfolobus-Escherichia coli shuttle vectors based on the small multicopy plasmid pRN1 from Sulfolobus islandicus. The shuttle vectors do not integrate into the genome and do not rearrange. They allow functional overexpression of genes, and the beta-glycosidase (lacS) gene of ulfolobus solfataricus could function as selectable marker in Suldfolobus solfataricus) [Saccharolobus solfataricus]